MNXR159705: 3 deoxy D manno octulosonic acid transferase

Reaction: KDO 2 lipid IV A pseudomonas + CMP = KDO lipid IV A pseudomonas + CMP-3-deoxy-D-manno-octulosonate
Not balanced or not checked.
Compounds:
- KDO 2 lipid IV A pseudomonas (MNXM1093262; biggM:kdo2lipid4_kt)
- CMP (MNXM1103302; chebi:60377), C9H12N3O8P, charge -2, SMILES NC1=NC(=O)N([C@@H]2O[C@H](COP(=O)([O-])[O-])[C@@H](O)[C@H]2O)C=C1
- KDO lipid IV A pseudomonas (MNXM1093263; biggM:kdolipid4_kt)
- CMP-3-deoxy-D-manno-octulosonate (MNXM737872; biggM:ckdo), C17H24N3O15P, charge -2, SMILES NC1=NC(=O)N(C2OC(COP(=O)([O-])OC3(C(=O)[O-])CC(O)C(O)C(C(O)CO)O3)C(O)C2O)C=C1

The same reaction in each source database:
- BiGG MOAT2_kt (3 deoxy D manno octulosonic acid transferase): CMP C9H12N3O8P + H+ + KDO 2  lipid IV A   pseudomonas = CMP-3-deoxy-D-manno-octulosonate + KDO lipid IV A   pseudomonas
